Gp1ba (MGI:MGI:1333744)
GO-CAM causal activity model. Organism: Mus musculus.

Annotated activities:
- Gp1ba acts causally upstream of or within cell adhesion [PMID 9410473]
- Gp1ba acts causally upstream of or within hemostasis [PMID 10706630]
- Gp1ba acts causally upstream of or within cell morphogenesis [PMID 10706630]
- Gp1ba acts causally upstream of or within blood coagulation [GO_REF:0000008]
Other statements:
- Gp1ba (located in cell surface (part of platelet)) [PMID 28576878]
- Gp1ba (located in membrane) [GO_REF:0000008]
- Gp1ba (located in plasma membrane) [GO_REF:0000008]
- Gp1ba (located in plasma membrane) [PMID 9410473]